Regulon: FMN regulon
Species: Burkholderia sp. 383
Database: RegPrecise 3
Biological process: Riboflavin biosynthesis
Effector: Flavin mononucleotide
Regulator family: RF00050
Regulog: FMN - Burkholderia
Regulator type: RNA regulatory element
Size: 2 genes in 2 operons
Method: comparative genomics reconstruction; positions are relative to the first gene's start codon

Regulated operons:
- ribH. Element: AACGTTCTCGGGGCG... at -222 (score 103.9). Genes: ribH (Bcep18194_B1525): 6,7-dimethyl-8-ribityllumazine synthase (EC 2.5.1.9).
- ribB. Element: AGTGCGTCTTCAGGG... at -268 (score 97.4). Genes: ribB (Bcep18194_A6016): 3,4-dihydroxy-2-butanone 4-phosphate synthase.
